ACACB
Type: protein
Organism: Homo sapiens
Identifier: O00763
Protein name: Acetyl-CoA carboxylase 2

Targets:
ACACB up-regulates the quantity of malonyl-CoA (small molecule) by chemical modification. PMID 20952656
ACACB down-regulates the quantity of acetyl-CoA (small molecule) by chemical modification. PMID 20952656